ZNF507 (Homo sapiens): relations recorded in Comparative Toxicogenomics Database
Pathway Commons computed the links between genes from records about chemicals. Many just mean that two genes share a chemical or a treatment in the cited papers.

ZNF507 has its state changed by AQP7 [PMID 11972053, 32406909]; AQP9 [PMID 11972053, 19341753, 32406909]; AS3MT [PMID 28537708, 32406909]; CTSL [PMID 23968587, 32406909]; GSTO1 [PMID 16930657, 32406909]; PNP [PMID 12928150, 19248796, 32406909]; SLCO1B1 [PMID 16479312, 32406909].
ZNF507 is affected by CGP 52608 [PMID 28238834]; FR900359 [PMID 37730182]; all-trans-retinoic acid [PMID 23724009]; aristolochic acid A [PMID 33212167]; arsenite(3-) [PMID 32406909]; benzo[a]pyrene [PMID 27901495]; butanal [PMID 26079696]; caffeine [PMID 35688186]; cisplatin [PMID 27594783]; copper(II) oxide [PMID 22077320]; copper(II) sulfate [PMID 19549813]; cyclosporin A [PMID 20106945, 25562108, 27989131]; dicrotophos [PMID 28302478]; doxorubicin [PMID 29803840]; formaldehyde [PMID 27905399]; leflunomide [PMID 28988120]; paracetamol [PMID 21420995]; pentanal [PMID 26079696]; valproic acid [PMID 23179753, 29154799].
ZNF507 is in a complex with G3BP1; RORA.